# citrate lyase subunit beta / citryl-CoA lyase
KEGG ortholog K01644
Symbol: citE
EC: 4.1.3.34

Reactions catalysed
Citrate <=> Acetate + Oxaloacetate (R00362)

Pathways
Two-component system (map02020)

Functional classification
Enzymes > 4. Lyases > 4.1  Carbon-carbon lyases > 4.1.3  Oxo-acid-lyases > 4.1.3.34  citryl-CoA lyase

Genes in model organisms
Escherichia coli K-12 MG1655: citE
Mycobacterium tuberculosis H37Rv: citE, Rv3075c

Cross-references
COG: COG2301
GO: 0008816

References
Bott M and Dimroth P. Klebsiella pneumoniae genes for citrate lyase and citrate lyase ligase: localization, sequencing, and expression. Mol Microbiol 14:347-56 (1994) PMID:7830578
